# flagellar M-ring protein FliF
KEGG ortholog K02409
Symbol: fliF

## Pathways
* Flagellar assembly (map02040)

## Functional classification
* KEGG Orthology (KO) > Brite Hierarchies > Protein families: signaling and cellular processes > Secretion system
* KEGG Orthology (KO) > Brite Hierarchies > Protein families: signaling and cellular processes > Bacterial motility proteins
* Secretion system > Type III secretion system > Flagellar export apparatus
* Bacterial motility proteins > Flagellar system > Flagellar assembly proteins > M, S, P and L rings

## Genes in model organisms
* Escherichia coli K-12 MG1655: fliF
* Bacillus subtilis subsp. subtilis 168: fliF
* Pseudomonas aeruginosa PAO1: fliF

## Cross-references
* COG: COG1766
* TC: 3.A.6.2 3.A.6.3

## References
* Jones CJ et al. L-, P-, and M-ring proteins of the flagellar basal body of Salmonella typhimurium: gene sequences and deduced protein sequences. J Bacteriol 171:3890-900 (1989) PMID:2544561
